A biochemical reaction

## Equation
trans,trans-Farnesyl diphosphate <=> (+)-gamma-Cadinene + Diphosphate

## Compounds
Diphosphate (C00013, H4P2O7)
trans,trans-Farnesyl diphosphate (C00448, C15H28O7P2)
(+)-gamma-Cadinene (C20173, C15H24)

## Substrate-product pairs
trans,trans-Farnesyl diphosphate / (+)-gamma-Cadinene (RC02785)

This reaction is (2E,6E)-farnesyl-diphosphate diphosphate-lyase [(+)-gamma-cadinene-forming].
KEGG reaction R09892

## Enzymes
(+)-gamma-cadinene synthase (EC 4.2.3.92)

## Cross-references
RHEA: 31830
